Ras-related GTP-binding protein B (gene RRAGB, UniProt Q5VZM2, HMDBP08566); also called Rag B, RagB

Organism: Homo sapiens
EC: 3.6.5.-
Location: Cytoplasm
General function: Involved in GTP binding
Specific function: Involved in the RCC1/Ran-GTPase pathway. Has guanine nucleotide-binding activity but undetectable intrinsic GTPase activity
Domains: Gtr1_RagA (PF04670)

Associated metabolites:
Guanosine triphosphate; Guanosine diphosphate; Guanosine monophosphate

Gene Ontology:
Component: cytoplasm; nucleus; intracellular membrane-bounded organelle; membrane-bounded organelle; organelle; intracellular part; cell part
Function: gtp binding; guanyl ribonucleotide binding; guanyl nucleotide binding; binding; nucleotide binding; purine nucleotide binding

References:
PMID 14702039, PMID 15489334, PMID 15772651, PMID 17974005, PMID 7499430, PMID 9394008, PMID 11073942